MNXR172073: glycerate 3-kinase

Reaction: L-glyceric acid + ATP = 3-Phospho-L-glycerate + ADP
Not balanced or not checked.
Compounds:
- L-glyceric acid (MNXM147340; chebi:74324), C3H6O4, charge 0, SMILES O=C(O)[C@@H](O)CO
- ATP (MNXM3; chebi:30616), C10H12N5O13P3, charge -4, SMILES NC1=NC=NC2=C1N=CN2[C@@H]1O[C@H](COP(=O)([O-])OP(=O)([O-])OP(=O)([O-])[O-])[C@@H](O)[C@H]1O
- 3-Phospho-L-glycerate (MNXM166254; sabiorkM:25115)
- ADP (MNXM40333; chebi:456216), C10H12N5O10P2, charge -3, SMILES NC1=NC=NC2=C1N=CN2[C@@H]1O[C@H](COP(=O)([O-])OP(=O)([O-])[O-])[C@@H](O)[C@H]1O
EC numbers: 2.7.1.31 (glycerate 3-kinase)

The same reaction in each source database:
- SABIO-RK 14173: ATP + L-Glycerate = ADP + 3-Phospho-L-glycerate
